Pathway: lipoprotein biosynthesis (signal peptide cleavage)
Organism: Acinetobacter baumannii (strain SDF)

Class: Protein modification

Member: Lipoprotein signal peptidase, gene lspA (ABSDF0026), UniProt B0VMM0, EC 3.4.23.36
  Release of signal peptides from bacterial membrane prolipoproteins. Hydrolyzes -Xaa-Yaa-Zaa-|-(S,diacylglyceryl)Cys-, in which Xaa is hydrophobic (preferably Leu), and Yaa (Ala or Ser) and Zaa (Gly or Ala) have small, neutral side chains.
  Location: Cell inner membrane; Multi-pass membrane protein
  Evidence for the pathway: by sequence model
